# Epoetin delta (USAN)
KEGG drug D04032
Also called: Dynepo (TN)

Properties
* Formula: C809H1301N229O240S5
* Exact mass: 18224.5242
* Mol weight: 18235.71
* Type: Peptide
* Sequence: APPRLICDSR VLERYLLEAK EAENITTGCA EHCSLNENIT VPDTKVNFYA WKRMEVGQQA VEVWQGLALL SEAVLRGQAL LVNSSQPWEP LQLHVDKAVS GLRSLTTLLR ALGAQKEAIS PPDAASAAPL RTITADTFRK LFRVYSNFLR GKLKLYTGEA CRTGD (Disulfide bridge: 7-161, 29-33)

Efficacy
* Anti-anemic, Erythropoietin receptor agonist

Targets
* EPOR

Pathways of the targets
* Cytokine-cytokine receptor interaction (hsa04060)
* JAK-STAT signaling pathway (hsa04630)
* Hematopoietic cell lineage (hsa04640)

Classification
* Anatomical Therapeutic Chemical (ATC) classification > B BLOOD AND BLOOD FORMING ORGANS > B03 ANTIANEMIC PREPARATIONS > B03X OTHER ANTIANEMIC PREPARATIONS > B03XA Other antianemic preparations > B03XA01 Erythropoietin
* Target-based classification of drugs > Signaling molecules and receptors > Cytokine receptors > CSF and other factor receptors > EPOR

Comment
* Treatment of anemia associated with chronic renal failure
* ATC code: B03XA01
* Chemical structure group: DG00177
* Product (DG00177): D03231<JP/US> D03232<JP>

Cross-references
* CAS: 261356-80-3
* PubChem: 47205997
